Mevalonate Biosynthesis, Lipid Biosynthesis in Methanothermobacter marburgensis str. Marburg
Subsystem of Casini2022 - Methanothermobacter marburgensis Marburg (BioModels MODEL2211290003), a genome-scale metabolic model of Methanothermobacter marburgensis str. Marburg. It holds 3 reactions and 3 genes.

1. AACT: Acetyl-CoA C-acetyltransferase/Acetyl-CoA thiolase, EC 2.3.1.9
   2 Acetyl-CoA ⇌ Acetoacetyl-CoA + Coenzyme A, CoA-SH  (cytosol)
   Genes: ISG34_05845
   KEGG R00238

2. HMGS: Hydroxymethylglutaryl CoA synthase, EC 2.3.2.10
   Acetoacetyl-CoA + Acetyl-CoA + water ⇌ Coenzyme A, CoA-SH + Intracellular proton, H+_c + (S)-3-hydroxy-3-methylglutaryl-CoA, hydroxymethylglutaryl-CoA  (cytosol)
   Genes: ISG34_05840
   KEGG R01978

3. HmgA/HMGR: Hydroxymethylglutaryl CoA reductase, EC 1.1.1.34
   2 Intracellular proton, H+_c + 2 NADPH + (S)-3-hydroxy-3-methylglutaryl-CoA, hydroxymethylglutaryl-CoA ⇌ Coenzyme A, CoA-SH + 2 NADP+, coenzyme II + (R)-mevalonate, mevalonate, mevalonic acid  (cytosol)
   Genes: ISG34_04695
   KEGG R02082

Genes: ISG34_05845, ISG34_05840, ISG34_04695